Reaction: N-terminal-L-Serine + acetyl-CoA = N-terminal-N-Ac-L-Serine + CoA
Not balanced or not checked.
Compounds:
- N-terminal-L-Serine (MNXM1091373; seedM:cpd36189), C3H7NO2*, charge 1, SMILES [*]C(=O)[C@@H]([NH3+])CO
- acetyl-CoA (MNXM1104266; chebi:57288), C23H34N7O17P3S, charge -4, SMILES CC(=O)SCCNC(=O)CCNC(=O)[C@H](O)C(C)(C)COP(=O)([O-])OP(=O)([O-])OC[C@H]1O[C@@H](N2C=NC3=C2N=CN=C3N)[C@H](O)[C@@H]1OP(=O)([O-])[O-]
- N-terminal-N-Ac-L-Serine (MNXM1091379; seedM:cpd36303), C5H8NO3*, charge 0, SMILES [*]C(=O)[C@H](CO)NC(C)=O
- CoA (MNXM727276; chebi:57287), C21H32N7O16P3S, charge -4, SMILES CC(C)(COP(=O)([O-])OP(=O)([O-])OC[C@H]1O[C@@H](N2C=NC3=C2N=CN=C3N)[C@H](O)[C@@H]1OP(=O)([O-])[O-])[C@@H](O)C(=O)NCCC(=O)NCCS

The same reaction in each source database:
- ModelSEED: Acetyl-CoA + N-terminal-L-Serine = CoA + H+ + N-terminal-N-Ac-L-Serine

Names: N-terminal amino-acid N(alpha)-acetyltransferase NatA
EC numbers: 2.3.1.255 (N-terminal amino-acid N(alpha)-acetyltransferase NatA)
Source identifiers: ModelSEED rxn40516
MetaNetX MNXR183523
